Organism: Pseudomonas aeruginosa PAO1
Location: Cytoplasmic Membrane
General function: transport, transmembrane transport
Specific function: transporter activity

## Gene Ontology
Component: integral component of membrane
Function: transporter activity
Process: transport; transmembrane transport

Protein: probable major facilitator superfamily (MFS) transporter probable MFS transporter (PA4136); also called sur; bcr